# pgi

Organism: Escherichia coli K-12 MG1655
Source: RegulonDB 14.5
Location: 4233758-4235407, forward strand
Promoter sequences: the transcription start is the capital letter

Genes in order:
1. pgi (b4025): glucose-6-phosphate isomerase

Transcription units:
- pgi, from promoter pgip2 (sigma38), start -36 from pgi, sequence acattacgctaacggcactaaaaccatcacatttttctgtgactggcgctacaatcttccAaagtcacaattctcaaaatc; activated by SoxS. Weak evidence.
- pgi, from promoter pgip (sigma70), start -36 from pgi, sequence acattacgctaacggcactaaaaccatcacatttttctgtgactggcgctacaatcttccAaagtcacaattctcaaaatc; activated by SoxS. Weak evidence.
